Data on one enzyme class from the literature (BRENDA) (part 2 of 3)

KM:
- 0.0028 mM for reduced methyl viologen (37°C, pH 7.2); Haloferax denitrificans [Hochstein 1991]
- 0.013 mM for reduced ferredoxin; Synechococcus elongatus PCC 7942 = FACHB-805 [Guerrero 1981]
- 0.038 mM for reduced ferredoxin; Leptolyngbya boryana [Mikami 1984]
- 0.038 mM for reduced ferredoxin (wild type enzyme, at pH 8.0 and 25°C); Synechocystis sp. PCC 6803 [Srivastava 2020]
- 0.045 mM for nitrate (120 mM Na2CO3 pH 9, 1 M NaCl, 4 mM methyl viologen, 35 mM KNO3, 17 mM Na2S2O4 (freshly prepared in 0.1 M NaHCO3) and 0.7 mU of enzyme preparations. The samples are incubated for 20 min at 60°C); Haloferax alexandrinus [Kilic 2017a]
- 0.047 mM for reduced ferredoxin (mutant enzyme E93D, at pH 8.0 and 25°C); Synechocystis sp. PCC 6803 [Srivastava 2020]
- 0.05 mM for nitrate (25°C, pH 8.0, electron donor methylviologen); Synechococcus sp. [Jepson 2004]
- 0.05 mM for oxidized ferredoxin (spinach ferredoxin); Synechococcus sp. [Hirasawa 2004]
- 0.052 mM for reduced ferredoxin (mutant enzyme D66N, at pH 8.0 and 25°C); Synechocystis sp. PCC 6803 [Srivastava 2020]
- 0.056 mM for reduced ferredoxin (mutant enzyme D65N, at pH 8.0 and 25°C); Synechocystis sp. PCC 6803 [Srivastava 2020]
- 0.057 mM for reduced ferredoxin (mutant enzyme E30N, at pH 8.0 and 25°C); Synechocystis sp. PCC 6803 [Srivastava 2020]
- 0.059 mM for reduced ferredoxin (mutant enzyme E29D, at pH 8.0 and 25°C); Synechocystis sp. PCC 6803 [Srivastava 2020]
- 0.0646 mM for reduced methyl viologen (120 mM Na2CO3 pH 9, 1 M NaCl, 4 mM methyl viologen, 35 mM KNO3, 17 mM Na2S2O4 (freshly prepared in 0.1 M NaHCO3) and 0.7 mU of enzyme preparations. The samples are incubated for 20 min at 60°C); Haloferax alexandrinus [Kilic 2017a]
- 0.065 mM for reduced ferredoxin (mutant enzyme E29N, at pH 8.0 and 25°C); Synechocystis sp. PCC 6803 [Srivastava 2020]
- 0.066 mM for reduced methyl viologen; Haloferax mediterranei [Martinez-Espinosa 2001]
- 0.076 mM for reduced ferredoxin (mutant enzyme D60E, at pH 8.0 and 25°C); Synechocystis sp. PCC 6803 [Srivastava 2020]
- 0.077 mM for reduced ferredoxin (mutant enzyme E93N, at pH 8.0 and 25°C); Synechocystis sp. PCC 6803 [Srivastava 2020]
- 0.089 mM for reduced ferredoxin (mutant enzyme D60N, at pH 8.0 and 25°C); Synechocystis sp. PCC 6803 [Srivastava 2020]
- 0.1 mM for nitrate; Clostridium perfringens [Seki-Chiba 1977]
- 0.132 mM for reduced ferredoxin (mutant enzyme E92D, at pH 8.0 and 25°C); Synechocystis sp. PCC 6803 [Srivastava 2020]
- 0.19 mM for nitrate (37°C, pH 7.2); Haloferax denitrificans [Hochstein 1991]
- 0.25 mM for methyl viologen; Haloferax mediterranei [Lledo 2004]
- 0.69 mM for nitrate; Synechococcus elongatus PCC 7942 = FACHB-805 [Guerrero 1981]
- 0.7-2.1 mM for nitrate; Synechococcus sp. [Rubio 1996]
- 0.82 mM for nitrate; Haloferax mediterranei [Lledo 2004]
- 0.95 mM for nitrate; Haloferax mediterranei [Martinez-Espinosa 2001]
- 1.5 mM for nitrate (reduced methyl viologen as electron donor, recombinant enzyme expressed in Escherichia coli); Synechococcus sp. [Rubio 1996]
- 2.5 mM for reduced methyl viologen; Leptolyngbya boryana [Mikami 1984]

kcat:
- 1090 s-1 for nitrate (dithionite-reduced methyl viologen as electron donor); Synechococcus elongatus PCC 7942 = FACHB-805 [Guerrero 1981]
- 80 s-1 for nitrate (25°C, pH 8.0, electron donor methylviologen); Synechococcus sp. [Jepson 2004]

Specific activity:
- 0.2 µmol/min/mg (in situ assay, cells grown on media containing nitrate); Synechococcus elongatus PCC 7942 = FACHB-805 [Herrero 1984, Herrero 1981]
- 0.23 µmol/min/mg (pH not specified in the publication, temperature not specified in the publication); Haloferax alexandrinus [Kilic 2017b]
- 0.55 µmol/min/mg; Haloferax mediterranei [Martinez-Espinosa 2001]
- 1020 µmol/min/mg (methyl viologen-linked activity); Leptolyngbya boryana [Mikami 1984]
- 305 µmol/min/mg (ferredoxin-linked activity); Leptolyngbya boryana [Mikami 1984]
- 52 µmol/min/mg; Clostridium perfringens [Seki-Chiba 1977]
- 62 µmol/min/mg (37°C, pH 7.2); Haloferax denitrificans [Hochstein 1991]

Function:
- malfunction (the narB knockout of Synechococcus sp. 7002 is sufficient to redirect the dominant flux of electrons from nitrate reduction to other fermentative metabolites, including a 6fold higher H2 yield than in the wild-type strain. The DELTAnarB mutant is able to take up intracellular nitrate but is unable to reduce it to nitrite or ammonia, and is unable to grow photoautotrophically on nitrate. During photoautotrophic growth on urea, mutant DELTAnarB significantly redirects biomass accumulation into glycogen at the expense of protein accumulation. Because there is no metabolism of nitrate in the DELTAnarB strain, nitrate cannot act as a strong terminal electron acceptor to lower the cellular redox poise, which is known to inhibit glucose-6-phosphate dehydrogenase (G6PDH) activity. Phenotype, overview); Synechococcus sp. PCC 7002 [Qian 2016]
- metabolism the enzyme is necessary for nitrate assimilation; Hydrogenobacter thermophilus [Kameya 2017]
- physiological function (once nitrate is transported into the cell by nitrate permease (NrtP), two reduced ferredoxin molecules reduce one nitrate to one nitrite, catalyzed by nitrate reductase (encoded by gene narB)); Synechococcus sp. PCC 7002 [Qian 2016]

Expression:
- up-regulated (activity is detected between 72 and 168 h of incubation, and it reaches the maximum value when the absorbance of the culture is around 0.47 (at 600 nm). This maximum activity value is observed shortly after the beginning of the exponential phase of growth, and in that moment, high nitrite concentration within the media is quantified (up to 18.8 mM). This growth phase is characterised by oxygen depletion (culture medium is initially aerobic, but it becomes microaerobic as soon as the biomass increases shortly before the stationary phase of growth)); Haloferax alexandrinus [Kilic 2017a]

Localisation:
- activity remains associated with photosynthetic subcellular particles; Desmonostoc muscorum [Ortega 1976]
- cytoplasm (enzyme functions in the soluble state in the cytoplasm); Clostridium perfringens [Seki-Chiba 1977]
- membrane; Haloferax mediterranei, Haloferax denitrificans [Lledo 2004, Hochstein 1991]
- membrane (tightly bound to chlorophyll-containing membrane fractions); Synechococcus elongatus PCC 7942 = FACHB-805 [Guerrero 1981]
- soluble (recombinant enzyme activity is found exclusively in the soluble fraction); Synechococcus sp. [Rubio 1996]
- thylakoid membrane; Synechococcus sp., Anabaena sp., Synechocystis sp., Nostoc punctiforme, Gloeobacter violaceus, Synechococcus elongatus, Trichodesmium erythraeum, Thermosynechococcus sp. [Flores 2005]

Variants:
- construction of A narB knockout mutant using a homologous recombination strategy. The DnarB strain produces 7times more H2 than the wild-type after 2 days of fermentation, while in the absence of nitrate, both DELTAnarB and wild-type produce the same amount of H2, as expected. The DELTAnarB strain cannot grow photoautotrophically on nitrate, but does grow on urea or ammonia. The DELTAnarB strain significantly redirects biomass accumulation into glycogen reserves at the expense of protein accumulation throughout growth. Phenotype, overview; Synechococcus sp. PCC 7002 [Qian 2016]
- C12A (no actiivty, no iron-sulfur cluster); Synechococcus sp. [Rubio 2002]
- C16S (1.9% of wild type activity with ferredoxin, no iron-sulfur cluster); Synechococcus sp. [Rubio 2002]
- C56A (no activity, no iron-sulfur cluster); Synechococcus sp. [Rubio 2002]
- C56S (70% of wild type activity with ferredoxin, contains an iron-sulfur cluster); Synechococcus sp. [Rubio 2002]
- C9A (no activity, no iron-sulfur cluster); Synechococcus sp. [Rubio 2002]
- C9H (no narB expression); Synechococcus sp. [Rubio 2002]
- D60E (the mutant shows 71.3% activity compared to the wild type enzyme); Synechocystis sp. PCC 6803 [Srivastava 2020]
- D60N (the mutant shows 41.5% activity compared to the wild type enzyme); Synechocystis sp. PCC 6803 [Srivastava 2020]
- D65N (the mutant shows 97% activity compared to the wild type enzyme); Synechocystis sp. PCC 6803 [Srivastava 2020]
- D66N (the mutant shows 92% activity compared to the wild type enzyme); Synechocystis sp. PCC 6803 [Srivastava 2020]
- E219Q the mutant shows 96.1% activity when reduced ferredoxin serves as the electron donor compared to the wild type enzyme; Synechococcus elongatus PCC 7942 = FACHB-805 [Srivastava 2017]
- E29D (the mutant shows 84.8% activity compared to the wild type enzyme); Synechocystis sp. PCC 6803 [Srivastava 2020]
- E29N (the mutant shows 59% activity compared to the wild type enzyme); Synechocystis sp. PCC 6803 [Srivastava 2020]
- E30N (the mutant shows 92.7% activity compared to the wild type enzyme); Synechocystis sp. PCC 6803 [Srivastava 2020]
- E92D (the mutant shows 40.5% activity compared to the wild type enzyme); Synechocystis sp. PCC 6803 [Srivastava 2020]
- E92Q (the mutant shows less than 0.1% activity compared to the wild type enzyme); Synechocystis sp. PCC 6803 [Srivastava 2020]
- E93D (the mutant shows 113% activity compared to the wild type enzyme); Synechocystis sp. PCC 6803 [Srivastava 2020]
- E93N (the mutant shows 46% activity compared to the wild type enzyme); Synechocystis sp. PCC 6803 [Srivastava 2020]
- K201Q the mutant shows 14.8% activity and decreased binding affinity when reduced ferredoxin serves as the electron donor compared to the wild type enzyme; Synechococcus elongatus PCC 7942 = FACHB-805 [Srivastava 2017]
- K614Q the mutant shows 11.5% activity and decreased binding affinity when reduced ferredoxin serves as the electron donor compared to the wild type enzyme; Synechococcus elongatus PCC 7942 = FACHB-805 [Srivastava 2017]
- K614R the mutant shows 63.3% activity when reduced ferredoxin serves as the electron donor compared to the wild type enzyme; Synechococcus elongatus PCC 7942 = FACHB-805 [Srivastava 2017]
- R197Q the mutant shows 91.8% activity when reduced ferredoxin serves as the electron donor compared to the wild type enzyme; Synechococcus elongatus PCC 7942 = FACHB-805 [Srivastava 2017]
- R43K the mutant shows 91% activity when reduced ferredoxin serves as the electron donor compared to the wild type enzyme; Synechococcus elongatus PCC 7942 = FACHB-805 [Srivastava 2017]
- R43Q the mutant shows 16.4% activity and decreased binding affinity when reduced ferredoxin serves as the electron donor compared to the wild type enzyme; Synechococcus elongatus PCC 7942 = FACHB-805 [Srivastava 2017]
- R46K the mutant shows 97.7% activity when reduced ferredoxin serves as the electron donor compared to the wild type enzyme; Synechococcus elongatus PCC 7942 = FACHB-805 [Srivastava 2017]
- R46Q the mutant 24.3% activity and decreased binding affinity when reduced ferredoxin serves as the electron donor compared to the wild type enzyme; Synechococcus elongatus PCC 7942 = FACHB-805 [Srivastava 2017]

Subunits:
- 2 * 116000 + 2 * 60000, SDS-pAGE; Haloferax denitrificans [Hochstein 1991]
- x * 76000, deduced from nucleotide sequence; Synechococcus sp. [Hirasawa 2004]
- x * 76000, enzyme expressed in Escherichia coli, SDS-PAGE; Synechococcus sp. [Rubio 1996]
- x * 78000, SDS-PAGE; Synechococcus sp. [Jepson 2004]
- dimer (1 * 105000 + 1 * 50000, SDS-PAGE); Haloferax mediterranei [Martinez-Espinosa 2001]
- dimer (2 * 85000); Rhodobacter capsulatus [Guerrero 1981]
- monomer; Cyanobacteria [Nissen 1998]
- monomer (1 * 72000, SDS-PAGE); Haloferax alexandrinus [Kilic 2017b]
- monomer (1 * 72000, SDS-PAGE, taking into account that molecular masses of halophilic proteins are overestimated in SDS-PAGE (around 1317%) a molecular mass of around 70000 would be expected); Haloferax alexandrinus [Kilic 2017a]
- monomer (1 * 75000); Synechococcus elongatus PCC 7942 = FACHB-805 [Guerrero 1981]
- monomer (1 * 76050, calculated from nucleotide sequence); Haloferax alexandrinus [Kilic 2017a]
- monomer (1 * 83000, SDS-PAGE); Leptolyngbya boryana [Mikami 1984]
- monomer (1 * 90000, SDS-PAGE); Clostridium perfringens [Seki-Chiba 1977]
- x * 77000, SDS-PAGE; Hydrogenobacter thermophilus [Kameya 2017]
- x * 78000, SDS-PAGE; Synechococcus elongatus PCC 7942 = FACHB-805 [Srivastava 2017]

Molecular weight:
- 100000 Da (about); Acinetobacter calcoaceticus, Azotobacter chroococcum [Guerrero 1981]
- 105000 Da (1 * 105000 + 1 * 50000, SDS-PAGE); Haloferax mediterranei [Martinez-Espinosa 2001]
- 116000 Da (2 * 116000 + 2 * 60000, SDS-pAGE); Haloferax denitrificans [Hochstein 1991]
- 132000 Da (gel filtration); Haloferax mediterranei [Martinez-Espinosa 2001]
- 185000 Da; Rhodobacter capsulatus [Guerrero 1981]
- 380000 Da (gel filtration); Haloferax denitrificans [Hochstein 1991]
- 50000 Da (1 * 105000 + 1 * 50000, SDS-PAGE); Haloferax mediterranei [Martinez-Espinosa 2001]
- 60000 Da (2 * 116000 + 2 * 60000, SDS-pAGE); Haloferax denitrificans [Hochstein 1991]
- 72000 Da; Haloferax alexandrinus [Kilic 2017a]
- 75000 Da; Synechococcus elongatus PCC 7942 = FACHB-805 [Guerrero 1981]
- 76000 Da (x * 76000, deduced from nucleotide sequence); Synechococcus sp. [Hirasawa 2004]
- 76000 Da (x * 76000, enzyme expressed in Escherichia coli, SDS-PAGE); Synechococcus sp. [Rubio 1996]
- 78000 Da (x * 78000, SDS-PAGE); Synechococcus sp. [Jepson 2004]
- 80000 Da (about); Synechococcus sp., Anabaena sp., Synechocystis sp., Nostoc punctiforme, Gloeobacter violaceus, Synechococcus elongatus, Trichodesmium erythraeum, Thermosynechococcus sp. [Flores 2005]
- 80000 Da (gel filtration); Clostridium perfringens [Seki-Chiba 1977]
- 83000 Da (1 * 83000, SDS-PAGE); Leptolyngbya boryana [Mikami 1984]
- 85000 Da (2 * 85000); Rhodobacter capsulatus [Guerrero 1981]
- 85000 Da (sedimentation equilibrium method); Leptolyngbya boryana [Mikami 1984]
- 90000 Da (ultracentrifugation); Clostridium perfringens [Seki-Chiba 1977]

pH optimum:
- 10.2 (aerobic assay, methyl viologen-linked activity); Leptolyngbya boryana [Mikami 1984]
- 10.5 (dithionite-reduced methyl viologen as electron donor); Synechococcus elongatus PCC 7942 = FACHB-805 [Guerrero 1981]
- 7.2; Haloferax denitrificans [Hochstein 1991]
- 7.9 (at 40°C); Haloferax mediterranei [Lledo 2004]
- 8.2 (at 60°C); Haloferax mediterranei [Lledo 2004]
- 8.5 (anaerobic assay, methyl viologen- and ferredoxin-linked activity); Leptolyngbya boryana [Mikami 1984]
- 9; Haloferax mediterranei [Martinez-Espinosa 2001]
- 9 (reduced methyl viologen as electron donor); Clostridium perfringens [Seki-Chiba 1977]
- 9.5; Haloferax alexandrinus [Kilic 2017a, Kilic 2017b]
- 9.5-10.5 (reduced methyl viologen as electron donor); Synechococcus sp. [Rubio 1996]

pH range:
- 5-11 (pH 5.0: about 50% of maximal activity, pH 11.0: about 80% of maximal activity); Haloferax alexandrinus [Kilic 2017a]
- 6-8 (the activities at pH 6.0 and pH 8.0 are 83% and 81% of the activity at pH 7.2); Haloferax denitrificans [Hochstein 1991]
- 7.3-9.2 (at pH 7.3 and 9.2: 50% of activity maximum, aerobic assay, methyl viologen-linked and ferredoxin-linked activity); Leptolyngbya boryana [Mikami 1984]
- 8.3-9.8 (at pH 8.3 and 9.8: about 50% of activity maximum); Clostridium perfringens [Seki-Chiba 1977]

Temperature optimum:
- assay at room temperature; Desmonostoc muscorum [Ortega 1977]
- strong dependence of activity on the temperature and NaCl concentrations; Haloferax mediterranei [Martinez-Espinosa 2001]
- 30 °C (assay at); Leptolyngbya boryana, Desmonostoc muscorum [Mikami 1984, Ortega 1976]
- 37 °C (assay at); Clostridium perfringens, Haloferax denitrificans [Seki-Chiba 1977, Hochstein 1991]
- 37 °C (reduced methyl viologen as electron donor); Synechococcus sp. [Rubio 1996]
- 50 °C (the enzyme shows a remarkable thermophilicity and works well up to 50°C in the presence of high salt concentrations); Haloferax alexandrinus [Kilic 2017a]
- 60 °C (for NaCl concentrations of 1.3 and 0.9 M); Haloferax mediterranei [Martinez-Espinosa 2001]
- 70 °C (at 3.4 M NaCl); Haloferax mediterranei [Lledo 2004]
- 80 °C (for NaCl concentrations of 3.1 and 2.2 M); Haloferax mediterranei [Martinez-Espinosa 2001]

pI:
- 4.52 (calculated from amino acid sequence); Haloferax alexandrinus [Kilic 2017a]

Thermal stability:
- 60 °C (5 min, crude extract, stable); Ectothiorhodospira shaposhnikovii [Malofeeva 1975]

Stability:
- enzyme requires high salt concentration for stability and activity; Haloferax alexandrinus [Kilic 2017b]
- in vivo stability; Synechococcus elongatus PCC 7942 = FACHB-805 [Herrero 1984]
- low ionic strength, 70 h, 0.002 mg protein/ml, 10 mM phosphate buffer or 50 mM Tris-HCl buffer, pH 7.5, unstable; Leptolyngbya boryana [Mikami 1984]
- NaCl stabilizes, after 43 h, with 2.7 M, 2.1 M or 0.9 M NaCl: 95% loss of activity, after 90 h, with 4.3 M NaCl: completely stable; Haloferax mediterranei [Martinez-Espinosa 2001]
- the enzyme is most stable in the absence of salt; Haloferax denitrificans [Hochstein 1991]

Storage:
- -19°C, 3 months, enzyme loses no activity; Haloferax denitrificans [Hochstein 1991]
- -20°C, 20% glycerol, several months, no loss of activity; Synechococcus sp. [Rubio 2002]
- -20°C, in 50 mM Tris-HCl buffer, pH 7.5, 0.5 M NaCl, 1 mM EDTA, 1 month, no loss of activity; Leptolyngbya boryana [Mikami 1984]
- 4°C, 50 mM phosphate buffer, pH 7, 20% glycerol, 2 weeks, no loss of activity; Haloferax mediterranei [Martinez-Espinosa 2001]
- 4°C, 8 days, in the absence of NaCl, little if any loss of activity; Haloferax denitrificans [Hochstein 1991]
- 4°C, activity decreases about 40% in 1 week when the crude extract is stored. At temperatures higher than 4°C, the activity depletion in the crude extract is 6080%; Haloferax alexandrinus [Kilic 2017a]
- 4°C, several weeks, no loss of activity; Synechococcus sp. [Rubio 2002]
- 4°C, the activity of the pure sample is stable for 23 weeks; Haloferax alexandrinus [Kilic 2017a]

Oxidation stability:
- reversible inactivation of ferredoxin-linked activity by exposure of dithionite solution of the enzyme to air, but no effect on methyl viologen-linked activity; Leptolyngbya boryana [Mikami 1986]

Cloning:
- expressed in Escherichia coli; Hydrogenobacter thermophilus [Kameya 2017]
- expressed in Escherichia coli BL21(DE3) cells; Synechococcus elongatus PCC 7942 = FACHB-805 [Srivastava 2017]
- expression in Escherichia coli; Synechococcus sp. [Rubio 2002]
- expression of His-tagged nitrate reductase in Escherichia coli; Synechococcus sp. [Jepson 2004]
- expression of native and His-tagged nitrate reductase in Escherichia coli; Synechococcus sp. [Hirasawa 2004]
- narB structural gene for nitrate reductase is cloned and expressed in Escherichia coli as a 76 kDa polypeptide with 729 amino acids; Synechococcus sp. [Rubio 1996]
- strain 7120: gene encoding nitrate reductase is cloned and its complete amino acid sequence deduced; Anabaena sp. [Nissen 1998]

Purification:
- 177fold purification; Haloferax mediterranei [Martinez-Espinosa 2001]
- 185fold partial purification; Trichormus variabilis [Nissen 1998]
- 19000fold purification; Leptolyngbya boryana [Mikami 1984]
- butyl-Toyopearl column chromatography, DEAE-Toyopearl column chromatography, hydroxyapatite column chromatography and MonoQ column chromatography; Hydrogenobacter thermophilus [Kameya 2017]
- partial purification; Synechocystis sp. [Nissen 1998]
- purified from a few cyanobacterial strains; Cyanobacteria [Nissen 1998]
- recombinant enzyme; Synechococcus sp. [Rubio 2002]
- recombinant His-tagged nitrate reductase, Ni2+-affinity column; Synechococcus sp. [Hirasawa 2004]
- recombinant nitrate reductase; Synechococcus sp. [Jepson 2004]
- using Sepharose 4B, DEAE cellulose, Sephacryl S-300 chromatographies; Haloferax alexandrinus [Kilic 2017b]

KM (mM):
- 0.0042 nitrate mutant enzyme K614R, pH and temperature not specified in the publication; Synechococcus elongatus PCC 7942 = FACHB-805 [Srivastava 2017]
- 0.0045 nitrate mutant enzyme E219QR, pH and temperature not specified in the publication; Synechococcus elongatus PCC 7942 = FACHB-805 [Srivastava 2017]
- 0.006 nitrate wild type enzyme, pH and temperature not specified in the publication; Synechococcus elongatus PCC 7942 = FACHB-805 [Srivastava 2017]
- 0.0066 nitrate mutant enzyme R46K, pH and temperature not specified in the publication; Synechococcus elongatus PCC 7942 = FACHB-805 [Srivastava 2017]
- 0.007 nitrate mutant enzyme R197Q, pH and temperature not specified in the publication; Synechococcus elongatus PCC 7942 = FACHB-805 [Srivastava 2017]
- 0.0081 nitrate mutant enzyme R43K, pH and temperature not specified in the publication; Synechococcus elongatus PCC 7942 = FACHB-805 [Srivastava 2017]
- 0.0096 nitrate mutant enzyme K201R, pH and temperature not specified in the publication; Synechococcus elongatus PCC 7942 = FACHB-805 [Srivastava 2017]
- 0.011 reduced ferredoxin 1 at pH 8.0 and 70°C; Hydrogenobacter thermophilus [Kameya 2017]
- 0.038 reduced ferredoxin wild type enzyme, pH and temperature not specified in the publication; Synechococcus elongatus PCC 7942 = FACHB-805 [Srivastava 2017]
- 0.0419 reduced ferredoxin mutant enzyme R197Q, pH and temperature not specified in the publication; Synechococcus elongatus PCC 7942 = FACHB-805 [Srivastava 2017]
- 0.0422 reduced ferredoxin mutant enzyme E219QR, pH and temperature not specified in the publication; Synechococcus elongatus PCC 7942 = FACHB-805 [Srivastava 2017]
- 0.0445 reduced ferredoxin mutant enzyme K614R, pH and temperature not specified in the publication; Synechococcus elongatus PCC 7942 = FACHB-805 [Srivastava 2017]
- 0.0456 reduced ferredoxin mutant enzyme K201R, pH and temperature not specified in the publication; Synechococcus elongatus PCC 7942 = FACHB-805 [Srivastava 2017]
- 0.0486 reduced ferredoxin mutant enzyme R43K, pH and temperature not specified in the publication; Synechococcus elongatus PCC 7942 = FACHB-805 [Srivastava 2017]
- 0.0496 reduced ferredoxin mutant enzyme R46K, pH and temperature not specified in the publication; Synechococcus elongatus PCC 7942 = FACHB-805 [Srivastava 2017]
- 0.055 nitrate mutant enzyme R46Q, pH and temperature not specified in the publication; Synechococcus elongatus PCC 7942 = FACHB-805 [Srivastava 2017]
- 0.364 reduced ferredoxin mutant enzyme R46Q, pH and temperature not specified in the publication; Synechococcus elongatus PCC 7942 = FACHB-805 [Srivastava 2017]

Specific activity (µmol/min/mg):
- 0.019 crude extract, with ferredoxin 1 as electron donor, at pH 8.0 and 70°C; Hydrogenobacter thermophilus [Kameya 2017]
- 14 after 758fold purification, with ferredoxin 1 as electron donor, at pH 8.0 and 70°C; Hydrogenobacter thermophilus [Kameya 2017]
- 19.3 mutant enzyme K614R, with reduced methyl viologen as electron donor, pH and temperature not specified in the publication; Synechococcus elongatus PCC 7942 = FACHB-805 [Srivastava 2017]
- 27.8 mutant enzyme R43K, with reduced ferredoxin as electron donor, pH and temperature not specified in the publication; Synechococcus elongatus PCC 7942 = FACHB-805 [Srivastava 2017]
- 27.9 mutant enzyme R197Q, with reduced ferredoxin as electron donor, pH and temperature not specified in the publication; Synechococcus elongatus PCC 7942 = FACHB-805 [Srivastava 2017]
- 29.3 mutant enzyme E219Q, with reduced methyl viologen as electron donor, pH and temperature not specified in the publication; Synechococcus elongatus PCC 7942 = FACHB-805 [Srivastava 2017]
- 29.4 mutant enzyme K201R, with reduced ferredoxin as electron donor, pH and temperature not specified in the publication; Synechococcus elongatus PCC 7942 = FACHB-805 [Srivastava 2017]
- 29.8 mutant enzyme R46K, with reduced ferredoxin as electron donor, pH and temperature not specified in the publication; Synechococcus elongatus PCC 7942 = FACHB-805 [Srivastava 2017]
- 3.5 mutant enzyme K614Q, with reduced methyl viologen as electron donor, pH and temperature not specified in the publication; Synechococcus elongatus PCC 7942 = FACHB-805 [Srivastava 2017]
- 30.5 wild type enzyme, with reduced ferredoxin as electron donor, pH and temperature not specified in the publication; Synechococcus elongatus PCC 7942 = FACHB-805 [Srivastava 2017]
- 4.5 mutant enzyme K201Q, with reduced ferredoxin as electron donor, pH and temperature not specified in the publication; Synechococcus elongatus PCC 7942 = FACHB-805 [Srivastava 2017]
- 5 mutant enzyme R43Q, with reduced ferredoxin as electron donor, pH and temperature not specified in the publication; Synechococcus elongatus PCC 7942 = FACHB-805 [Srivastava 2017]
- 7.4 mutant enzyme R46Q, with reduced ferredoxin as electron donor, pH and temperature not specified in the publication; Synechococcus elongatus PCC 7942 = FACHB-805 [Srivastava 2017]
- 721 mutant enzyme R43Q, with reduced methyl viologen as electron donor, pH and temperature not specified in the publication; Synechococcus elongatus PCC 7942 = FACHB-805 [Srivastava 2017]
- 734 mutant enzyme R43K, with reduced methyl viologen as electron donor, pH and temperature not specified in the publication; Synechococcus elongatus PCC 7942 = FACHB-805 [Srivastava 2017]
- 738 mutant enzyme R197Q, with reduced methyl viologen as electron donor, pH and temperature not specified in the publication; Synechococcus elongatus PCC 7942 = FACHB-805 [Srivastava 2017]
- 749 mutant enzyme E219Q, with reduced methyl viologen as electron donor, pH and temperature not specified in the publication; Synechococcus elongatus PCC 7942 = FACHB-805 [Srivastava 2017]
- 761 mutant enzyme K614R, with reduced methyl viologen as electron donor, pH and temperature not specified in the publication; Synechococcus elongatus PCC 7942 = FACHB-805 [Srivastava 2017]
- 768 mutant enzyme R46Q, with reduced methyl viologen as electron donor, pH and temperature not specified in the publication; Synechococcus elongatus PCC 7942 = FACHB-805 [Srivastava 2017]
- 771 mutant enzyme K614Q, with reduced methyl viologen as electron donor, pH and temperature not specified in the publication; Synechococcus elongatus PCC 7942 = FACHB-805 [Srivastava 2017]
- 775 mutant enzyme K201R, with reduced methyl viologen as electron donor, pH and temperature not specified in the publication; Synechococcus elongatus PCC 7942 = FACHB-805 [Srivastava 2017]
- 779 mutant enzyme K201Q, with reduced methyl viologen as electron donor, pH and temperature not specified in the publication; Synechococcus elongatus PCC 7942 = FACHB-805 [Srivastava 2017]
- 783 mutant enzyme R46K, with reduced methyl viologen as electron donor, pH and temperature not specified in the publication; Synechococcus elongatus PCC 7942 = FACHB-805 [Srivastava 2017]
- 790 wild type enzyme, with reduced methyl viologen as electron donor, pH and temperature not specified in the publication; Synechococcus elongatus PCC 7942 = FACHB-805 [Srivastava 2017]

Enzyme: EC 1.7.7.2: ferredoxin-nitrate reductase.
Names used:
- Assimilatory nitrate reductase; Haloferax mediterranei, Hydrogenobacter thermophilus [Lledo 2005, Kameya 2017]
- C452_13229; Haloferax alexandrinus [Kilic 2017b]
- dissimilatory nitrate reductase; Haloferax denitrificans [Hochstein 1991]
- Fd-dependent nitrate reductase; Synechococcus elongatus PCC 7942 = FACHB-805 [Srivastava 2017]
- Fd-NAS; Hydrogenobacter thermophilus [Kameya 2017]
- NaR; Haloferax mediterranei [Martinez-Espinosa 2006]
- narB; Synechococcus sp., Anabaena sp., Synechocystis sp., Nostoc punctiforme, Gloeobacter violaceus, Synechococcus elongatus, Trichodesmium erythraeum, Thermosynechococcus sp., Synechococcus sp. PCC 7002, Synechococcus elongatus PCC 7942 = FACHB-805 [Jepson 2004, Rubio 2002, Flores 2005, Qian 2016, Srivastava 2017]
- NarGH; Haloferax mediterranei [Martínez-Espinosa 2015]
- NAS; Hydrogenobacter thermophilus [Kameya 2017]
- NasB; Hydrogenobacter thermophilus [Kameya 2017]
- nitrate reductase; Synechococcus sp., Anabaena sp., Synechocystis sp., Nostoc punctiforme, Gloeobacter violaceus, Synechococcus elongatus, Trichodesmium erythraeum, Thermosynechococcus sp., Synechococcus sp. PCC 7002 [Flores 2005, Qian 2016]
- respiratory nitrate reductase; Haloferax mediterranei [Lledo 2004]

References:
[Guerrero 1981] Guerrero, M.G.; Vega, J.M.; Losada, M. The assimilatory nitrate-reducing system and its regulation (1981), Annu. Rev. Plant Physiol., 32, 169-204.
[Mikami 1986] Mikami, B.; Ida, S. Reversible inactivation of ferredoxin-nitrate reductase from the cyanobacterium Plectonema boryanum. The role of superoxide anion and cyanide (1986), Plant Cell Physiol., 27, 1013-1021.
[Mikami 1984] Mikami, B.; Ida, S. Purification and properties of ferredoxin-nitrate reductase from the cyanobacterium Plectonema boryanum (1984), Biochim. Biophys. Acta, 791, 294-304.
[Ortega 1977] Ortega, T.; Rivas, J.; Cardenas, J.; Losada, M. Metabolic interconversion of ferredoxin-nitrate reductase and NADP reductase of Nostoc muscorum (1977), Biochem. Biophys. Res. Commun., 78, 185-193.
[Herrero 1984] Herrero, A.; Flores, E.; Guerrero, M.G. Regulation of the nitrate reductase level in anacystis nidulans: Activity decay under nitrogen stress (1984), Arch. Biochem. Biophys., 234, 454-459.
[Herrero 1981] Herrero, A.; Flores, E.; Guerrero, M.G. Regulation of nitrate reductase levels in the cyanobacteria Anacystis nidulans, Anabaena sp. strain 7119, and Nostoc sp. strain 6719 (1981), J. Bacteriol., 145, 175-180.
[Malofeeva 1975] Malofeeva, I.V.; Kondratieva, E.N.; Rubin, A.B. Ferredoxin-linked nitrate reductase from the phototrophic bacterium Ectothiorhodospira shaposhnikovii (1975), FEBS Lett., 53, 188-189.
[Seki-Chiba 1977] Seki-Chiba, S.; Ishimoto, M. Studies on nitrate reductase of Clostridium perfringens. Purification, some properties, and effect of tungstate on its formation (1977), J. Biochem., 82, 1663-1671.
[Ortega 1976] Ortega, T.; Castillo, F.; Cardenas, J. Photolysis of water coupled to nitrate reduction by Nostoc muscorum subcellular particles (1976), Biochem. Biophys. Res. Commun., 71, 885-891.
[Martinez-Espinosa 2001] Martinez-Espinosa, R.M.; Marhuenda-Egea, F.C.; Bonete, M.J. Assimilatory nitrate reductase from the haloarchaeon Haloferax mediterranei: Purification and characterization (2001), FEMS Microbiol. Lett., 204, 381-385.
[Rubio 1996] Rubio, L.M.; Herrero, A.; Flores, E. A cyanobacterial narB gene encodes a ferredoxin-dependent nitrate reductase (1996), Plant Mol. Biol., 30, 845-850.
[Nissen 1998] Nissen, P.; Martin-Nieto, J. Multimodal kinetics: Cyanobacterial nitrate reductase and other enzyme, transport and binding systems (1998), Physiol. Plant., 104, 503-511.
[Hirasawa 2004] Hirasawa, M.; Rubio, L.M.; Griffin, J.L.; Flores, E.; Herrero, A.; Li, J.; Kim, S.K.; Hurley, J.K.; Tollin, G.; Knaff, D.B. Complex formation between ferredoxin and Synechococcus ferredoxin: nitrate oxidoreductase (2004), Biochim. Biophys. Acta, 1608, 155-162.
[Lledo 2004] Lledo, B.; Martinez-Espinosa, R.M.; Marhuenda-Egea, F.C.; Bonete, M.J. Respiratory nitrate reductase from haloarchaeon Haloferax mediterranei: biochemical and genetic analysis (2004), Biochim. Biophys. Acta, 1674, 50-59.
[Jepson 2004] Jepson, B.J.N.; Anderson, L.J.; Rubio, L.M.; Taylor, C.J.; Butler, C.S.; Flores, E.; Herrero, A.; Butt, J.N.; Richardson, D.J. Tuning a nitrate reductase for function: the first spectropotentiometric characterization of a bacterial assimilatory nitrate reductase reveals novel redox properties (2004), J. Biol. Chem., 279, 32212-32218.
[Rubio 2002] Rubio, L.M.; Flores, E.; Herrero, A. Purification, cofactor analysis, and site-directed mutagenesis of Synechococcus ferredoxin-nitrate reductase (2002), Photosynth. Res., 72, 13-26.
[Martinez-Espinosa 2006] Martinez-Espinosa, R.M.; Richardson, D.J.; Butt, J.N.; Bonete, M.J. Respiratory nitrate and nitrite pathway in the denitrifier haloarchaeon Haloferax mediterranei (2006), Biochem. Soc. Trans., 34, 115-117.
[Lledo 2005] Lledo, B.; Marhuenda-Egea, F.C.; Martinez-Espinosa, R.M.; Bonete, M.J. Identification and transcriptional analysis of nitrate assimilation genes in the halophilic archaeon Haloferax mediterranei (2005), Gene, 361, 80-88.
[Flores 2005] Flores, E.; Frias, J.E.; Rubio, L.M.; Herrero, A. Photosynthetic nitrate assimilation in cyanobacteria (2005), Photosynth. Res., 83, 117-133.
[Hochstein 1991] Hochstein, L.; Lang, F. Purification and properties of a dissimilatory nitrate reductase from Haloferax denitrificans (1991), Arch. Biochem. Biophys., 288, 380-385.
[Martínez-Espinosa 2015] Martínez-Espinosa, R.M.; Richardson, D.J.; Bonete, M.J. Characterisation of chlorate reduction in the haloarchaeon Haloferax mediterranei (2015), Biochim. Biophys. Acta, 1850, 587-594.
[Kilic 2017a] Kilic, V.; Kilic, G.A.; Kutlu, H.M.; Martinez-Espinosa, R.M. Nitrate reduction in Haloferax alexandrinus: the case of assimilatory nitrate reductase (2017), Extremophiles, 21, 551-561.
[Qian 2016] Qian, X.; Kumaraswamy, G.K.; Zhang, S.; Gates, C.; Ananyev, G.M.; Bryant, D.A.; Dismukes, G.C. Inactivation of nitrate reductase alters metabolic branching of carbohydrate fermentation in the cyanobacterium Synechococcus sp. strain PCC 7002 (2016), Biotechnol. Bioeng., 113, 979-988 .
[Srivastava 2017] Srivastava, A.P.; Hardy, E.P.; Allen, J.P.; Vaccaro, B.J.; Johnson, M.K.; Knaff, D.B. Identification of the ferredoxin-binding site of a ferredoxin-dependent cyanobacterial nitrate reductase (2017), Biochemistry, 56, 5582-5592 .
[Kilic 2017b] Kilic, V.; Kilic, G.A.; Kutlu, H.M.; Martinez-Espinosa, R.M. Nitrate reduction in Haloferax alexandrinus the case of assimilatory nitrate reductase (2017), Extremophiles, 21, 551-561 .
[Kameya 2017] Kameya, M.; Kanbe, H.; Igarashi, Y.; Arai, H.; Ishii, M. Nitrate reductases in Hydrogenobacter thermophilus with evolutionarily ancient features distinctive localization and electron transfer (2017), Mol. Microbiol., 106, 129-141 .
[Srivastava 2020] Srivastava, A.P.; Mishra, N.; Prasad, R.L.A.; Rajesh, P.; Knaff, D.B. Thermodynamics of ferredoxin binding to cyanobacterial nitrate reductase (2020), Photosynth. Res., 144, 73-84 .